Reaction: L-leucine (MNXM1106761) [side 1] + ATP (MNXM3) [side 1] = L-leucine (MNXM1106761) [side 2] + ADP (MNXM40333) [side 1]
Not balanced or not checked. Transport between compartments.
Compounds:
- L-leucine (MNXM1106761; chebi:57427), C6H13NO2, charge 0, SMILES CC(C)C[C@H]([NH3+])C(=O)[O-]
- ATP (MNXM3; chebi:30616), C10H12N5O13P3, charge -4, SMILES NC1=NC=NC2=C1N=CN2[C@@H]1O[C@H](COP(=O)([O-])OP(=O)([O-])OP(=O)([O-])[O-])[C@@H](O)[C@H]1O
- ADP (MNXM40333; chebi:456216), C10H12N5O10P2, charge -3, SMILES NC1=NC=NC2=C1N=CN2[C@@H]1O[C@H](COP(=O)([O-])OP(=O)([O-])[O-])[C@@H](O)[C@H]1O

The same reaction in each source database:
- ModelSEED: ATP [inside] + Leucine [inside] = ADP [inside] + Leucine [outside]

Names: JM_Cre_639

Source identifiers: ModelSEED rxn34120
MetaNetX MNXR180569
